Relations of Homo sapiens LINC02733 in Comparative Toxicogenomics Database, through Pathway Commons

LINC02733 is affected by S-(1,2-dichlorovinyl)-L-cysteine [PMID 35811015]; lipopolysaccharide [PMID 35811015].